# signal-transducing adaptor protein 1
KEGG ortholog K24025
Symbol: STAP1

## Functional classification
KEGG Orthology (KO) > Brite Hierarchies > Protein families: signaling and cellular processes > Domain-containing proteins not elsewhere classified
Domain-containing proteins not elsewhere classified > Pleckstrin homology (PH) domain-containing proteins > Other PH domain-containing proteins

## Genes in model organisms
Homo sapiens (human): STAP1
Mus musculus (house mouse): Stap1
Rattus norvegicus (rat): Stap1

## Cross-references
GO: 0005157 0005068

## References
Ohya K et al. Molecular cloning of a docking protein, BRDG1, that acts downstream of the Tec tyrosine kinase. Proc Natl Acad Sci U S A 96:11976-81 (1999) doi:10.1073/pnas.96.21.11976
